MNXR194436: reaction in the MetaNetX namespace

Reaction: butanoyl-CoA (MNXM1104300) + ethanol (MNXM1108092) = ethyl butanoate (MNXM11527) + CoA (MNXM727276)
Mass and charge balanced.
Compounds:
- butanoyl-CoA (MNXM1104300; chebi:57371), C25H38N7O17P3S, charge -4, SMILES CCCC(=O)SCCNC(=O)CCNC(=O)[C@H](O)C(C)(C)COP(=O)([O-])OP(=O)([O-])OC[C@H]1O[C@@H](N2C=NC3=C2N=CN=C3N)[C@H](O)[C@@H]1OP(=O)([O-])[O-]
- ethanol (MNXM1108092; chebi:16236), C2H6O, charge 0, SMILES CCO
- ethyl butanoate (MNXM11527; chebi:88764), C6H12O2, charge 0, SMILES CCCC(=O)OCC
- CoA (MNXM727276; chebi:57287), C21H32N7O16P3S, charge -4, SMILES CC(C)(COP(=O)([O-])OP(=O)([O-])OC[C@H]1O[C@@H](N2C=NC3=C2N=CN=C3N)[C@H](O)[C@@H]1OP(=O)([O-])[O-])[C@@H](O)C(=O)NCCC(=O)NCCS

The same reaction in each source database:
- Rhea 65448: ethanol + butanoyl-CoA = ethyl butanoate + CoA
